enabled by myh6 Drer
Organism: Danio rerio
Type: Gene Ontology causal activity model

Activities:
1. activity of myh6 [PMID 31129720]
   is causally upstream of or within cardiac atrium morphogenesis [PMID 31129720]
2. activity of myh6 [PMID 31129720]
   is causally upstream of or within cardiac ventricle morphogenesis [PMID 31129720]

Gene products: myh6